Cav1.2 voltage-gated calcium channel complex, CACNA2D1-CACNB3 variant
Organism: Homo sapiens
Complex Portal accession: CPX-8861
Also called: Calcium channel, L type, cardiac muscle complex; Cardiac muscle VGCC complex; Cardiac muscle dihydropyridin receptor complex
Assembly: Heterotetramer

Voltage‐gated calcium channel which reacts to membrane depolarization by opening to allow Ca2+ to move down an electrochemical gradient. The L-type, high voltage-activated Cav1.2 channel is responsible for excitation-contraction (E-C) coupling of cardiac and, to some extent, smooth muscle. It relays an excitatory depolarization in the T-tubular membrane to the calcium release channel in the sarcoplasmatic membrane. More specifically, rapid depolarization-induced conformational changes of the complex stimulates calcium efflux from the sarcoplasmatic reticulum through the Ryanodine 2 complex (CPX-3156) calcium release channel, which subsequently triggers the contractile apparatus until the calcium concentration is reduced again due to re-uptake into the sarcoplasmic reticulum by the Ca2+-ATPase, ATP2A1 (O14983).

Properties: Total molecular mass of 540 kDa. The complex is comprised of two distinct portions, a heart-shaped body and a 'finger' domain extending from a density at the tip ('nose') of the body domain. The transmembrane regions of the alpha1 subunits all share the canonical voltage-gated ion channel fold, consisting of four homologous repeats, each containing six transmembrane helices (S1-S6), are interwoven in a domain-swapped manner. The four sets of S5 and S6 segments enclose the central pore domain, which is responsible for the selective Ca2+ permeation. The S1-S4 segments in each repeat constitute the voltage sensing domains that undergo conformational shifts in response to membrane potential changes, transmitting the electric signals to pore gating. Beta subunits bind via their guanylate kinase domain to the alpha1 subunit, increasing folding of the channels and protecting the channels from endoplasmic reticulum‐associated proteasomal degradation. The alpha2delta subunit produces an additional increase in current density. Calmodulin binds to the Q motif of CACNA1C and acts as a Ca2+ sensor. Ca(2+)/CaM mediates a negative feedback regulation of the channel. CaBP1(Q9NZU7) antagonizes the action of calmodulin by binding to the same sites in the C-terminal domain of CACNA1C.

Gene Ontology: voltage-gated calcium channel activity (GO:0005245); L-type voltage-gated calcium channel complex (GO:1990454); calcium ion transmembrane transport (GO:0070588); positive regulation of muscle contraction (GO:0045933); calcium ion binding (GO:0005509)

Components:
CACNB3 (Voltage-dependent L-type calcium channel subunit beta-3, UniProt P54284), 1 copy
CACNA2D1 processed chain (Voltage-dependent calcium channel subunit alpha-2/delta-1, UniProt P54289-PRO_0000005001), 1 copy
CACNA2D1 processed chain (Voltage-dependent calcium channel subunit alpha-2/delta-1, UniProt P54289-PRO_0000005002), 1 copy
CACNA1C (Voltage-dependent L-type calcium channel subunit alpha-1C, UniProt Q13936), 1 copy

Disease: Timothy syndrome is a multi-system disorder characterized by cardiac, hand, facial and neurodevelopmental features that include QT prolongation, webbed fingers and toes, flattened nasal bridge, low-set ears, small upper jaw, thin upper lip, and characteristic features of autism or autistic spectrum disorders. Less than 20 cases have been reported worldwide. Timothy syndrome is caused by mutations in the CACNA1C gene and is inherited as autosomal dominant trait [MONDO:0010979].
Rhea reactions: RHEA:29671
Evidence: biological system reconstruction evidence based on orthology evidence used in manual assertion (ECO:0005544)
References: PMID 27481713, PMID 15111104, PMID 16382099, PMID 16299511, PMID 34072954